UMP biosynthesis via salvage pathway in Brucella anthropi (strain ATCC 49188 / DSM 6882 / CCUG 24695 / JCM 21032 / LMG 3331 / NBRC 15819 / NCTC 12168 / Alc 37) (Ochrobactrum anthropi)

Class: Pyrimidine metabolism

Sub-pathway: UMP from uracil
Step 1 of 1: Uracil phosphoribosyltransferase, gene upp (Oant_1316), UniProt A6WYH9, EC 2.4.2.9
  UMP + diphosphate = 5-phospho-alpha-D-ribose 1-diphosphate + uracil [RHEA:13017]
  Cofactors: Mg(2+)
  Regulation: Allosterically activated by GTP.
  Function: Catalyzes the conversion of uracil and 5-phospho-alpha-D-ribose 1-diphosphate (PRPP) to UMP and diphosphate.
  Evidence for the pathway: by sequence model
